# hsa-miR-5582-3p

Organism: Homo sapiens
Source: miRTarBase
Content: experimentally tested microRNA to target interactions; genes are those of the organism named

Weak evidence from HITS-CLIP, PMID 19536157 (8):
PECR MLLT1 PPIP5K2 ZNF749 SUCO KCNS2 WTIP DGKE

Weak evidence from HITS-CLIP, PMID 23313552 (11):
ABCC1, TMC7, UBL3, KCNK6, CERK, ATP2A2, PIK3CG, STK38, NOA1, IREB2, TJP1

Weak evidence from HITS-CLIP, PMID 23824327 (61):
CFAP97D1, CCDC158, PTAR1, LIMD1, ZBTB10, RSF1, PKN2, CD300LD-AS1, SUB1, SORCS1, AFAP1, CHRDL1, NUDCD3, CD59, SKIL, NT5DC3, CCDC117, GRIK4, ZNF608, ZNF583, UFM1, PCK1, CDC14B, SLCO3A1, PSPC1,
PTPRB, APP, SLC25A11, ENAH, BBS9, FBXO2, FUNDC2, PDGFRA, SMAD4, ZNF106, ESR1, IFT38, PDCD4, YY1, XKR6, XRCC2, GGCX, NCK1, CLN8, PNRC1, ZNF99, TNPO2, PGM2, ZYG11B, ANKIB1,
CLOCK, DFFA, ZNF581, NUDT21, OR51G1, CXCR5, ATF6B, LRRC15, ZIC2, CSTF1, GRK4

Weak evidence from HITS-CLIP, PMID 27418678 (4):
IGSF9, LSM5, MTMR9, SETD5

Weak evidence from PAR-CLIP, PMID 20371350 (9):
ARPP19, RPLP0, OTUD4, NUP37, SOX4, ABT1, RAPH1, ZBTB46, IGFBP5

Weak evidence from PAR-CLIP, PMID 21572407 (36):
ADSS2, CALM1, CBFB, CDCA4, CYB5B, DNTTIP2, ELK4, FJX1, GNPTAB, HES7, HS3ST1, ISOC1, JMY, KLRC3, LIN7C, LLGL2, MED10, PARP15, PDZD8, PHF12, PNRC2, PURB, RAB33B, RNPS1, SLX4,
SPC25, STARD3NL, SYNCRIP, TTLL11, TVP23B, TVP23C, XKR4, YTHDF1, ZFP36L1, ZNF772, ZSCAN12

Weak evidence from PAR-CLIP, PMID 22012620 (13):
- TBL1XR1 (TBL1X/Y related 1)
- BMAL1 (basic helix-loop-helix ARNT like 1)
- CCNL2 (cyclin L2)
- TRUB1 (TruB pseudouridine synthase family member 1)
- NLN (neurolysin)
- RASGEF1A (RasGEF domain family member 1A)
- TNFRSF10D (TNF receptor superfamily member 10d)
- BMP2K (BMP2 inducible kinase)
- TMLHE (trimethyllysine hydroxylase, epsilon)
- HAS3 (hyaluronan synthase 3)
- WNK1 (WNK lysine deficient protein kinase 1)
- ZNF585B (zinc finger protein 585B)
- CD226 (CD226 molecule)

Weak evidence from PAR-CLIP, PMID 22100165 (68):
ABI2 ACSL3 ACTR2 ADAMTS5 CCDC9B CD1D CHMP1B CLCN3 CMTM4 COA8 CPOX CRNKL1 DENND4C DNAAF3 EML6 ERP44 EXOC2 FKBP1A FOXN2 FRMD5 GABRB1 GABRB3 GJD3 GPC5 GRAMD1C
GSR HAUS6 HMGN2 HMGN4 HNRNPA2B1 HSBP1 HSPA14 IMP3 INTS8 KCNH5 LLPH LMAN1 MTPAP MUCL3 NAP1L6P OTUD7A P2RY10 PAIP1 PALM2AKAP2 PDE3A PGK1 PTCHD1 PTPRG QTRT2 RCC2
SCML4 SMOC1 SNAI2 SNX1 STK17A TEX55 TLX3 TMCC3 TMEM106B TMEM47 TNFAIP3 TNFSF15 TRMT5 ZNF207 ZNF451 ZNF555 ZNF558 ZNF774

Weak evidence from PAR-CLIP, PMID 22291592 (6):
ACVR2B, PRLR, ABCB7, DIRAS2, TMEM245, ZBTB20

Weak evidence from PAR-CLIP, PMID 23446348 (9):
ABHD13, KLHL42, LARP1, LMLN, MOB1B, PAFAH1B1, SCIN, SLC16A1, TRIM13

Weak evidence from PAR-CLIP, PMID 23592263 (10):
- FZD6 (frizzled class receptor 6)
- HSPA5 (heat shock protein family A (Hsp70) member 5)
- IER2 (immediate early response 2)
- IGF2BP3 (insulin like growth factor 2 mRNA binding protein 3)
- MKNK2 (MAPK interacting serine/threonine kinase 2)
- MLLT10 (MLLT10 histone lysine methyltransferase DOT1L cofactor)
- POFUT1 (protein O-fucosyltransferase 1)
- SLC71A2 (solute carrier family 71 member 2)
- YOD1 (YOD1 deubiquitinase)
- YWHAZ (tyrosine 3-monooxygenase/tryptophan 5-monooxygenase activation protein zeta)

Weak evidence from PAR-CLIP, PMID 24398324 (2):
KRAS DDX3X

Weak evidence from PAR-CLIP, PMID 26701625 (5):
CXCL5 DDR2 DNAJB14 GOT1 SURF4

Weak evidence from PAR-CLIP, PMID 27292025 (6):
SUGT1 TPRG1L RIMS4 NEK3 POU4F1 IL6R
